A drug

Properties:
* Formula: C18H27NO2
* Exact mass: 289.2042
* Mol weight: 289.41

Efficacy:
* Anesthetic (local)

Interactions:
* Drug interaction

Class:
* Neuropsychiatric agent
* DG02030  Anesthetics
* DG01675  Local anesthetic

The drug described above: Dyclonine (INN)
KEGG drug D07881

Classification:
* Anatomical Therapeutic Chemical (ATC) classification > N NERVOUS SYSTEM > N01 ANESTHETICS > N01B ANESTHETICS, LOCAL > N01BX Other local anesthetics > N01BX02 Dyclonine
* Anatomical Therapeutic Chemical (ATC) classification > R RESPIRATORY SYSTEM > R02 THROAT PREPARATIONS > R02A THROAT PREPARATIONS > R02AD Anesthetics, local > R02AD04 Dyclonine
* Drug groups > Neuropsychiatric agent > DG02030  Anesthetics > DG01675  Local anesthetic > DG00809  Dyclonine

Comment:
* Same as: C07881
* ATC code: N01BX02 R02AD04
* Chemical structure group: DG00809
* Product (DG00809): D00735<US>

Cross-references:
* CAS: 586-60-7
* PubChem: 96024577
* ChEBI: 4724
* PDB-CCD: N8R[PDBj]
* LigandBox: D07881
* NIKKAJI: J6.738E
